Target: PRSS1
Organism: Homo sapiens
Identifier: P07477
Protein name: Serine protease 1

Regulation collected from pathway and interaction resources:
1. SERPINB8 (Serpin B8) inhibits PRSS1 [HPRD, Wang; PMID 9402754]
2. Signalling regulators without a cited paper, each activates PRSS1: CTRC [Wang]; GRM1 [KEGG]
3. FOXP3 (Forkhead box protein P3) regulates transcription of PRSS1 [HTRIdb; PMID 20554955]
4. Small molecules without a cited paper, each acts on PRSS1: 387447 [CancerDrugsDB]
5. Binding partners, no direction known: MITF [KEGG]

Intercellular roles and location: ecm regulator, extracellular, ligand, receptor, secreted, secreted enzyme, secreted peptidase